5-methylurapidil
Cricetinae, Comparative Toxicogenomics Database, MeSH C057446

5-methylurapidil binds to protein:
- ADRA1B (PMID 9294627)
